Proposed model for OAS2 regulation of ZIKV replication and IFN pathway
2′, 5′-Oligoadenylate Synthetase 2 (OAS2) Inhibits Zika Virus Replication through Activation of Type Ι IFN Signaling Pathway. Xinzhong Liao, et al. Viruses. 2020 Apr;12(4):418. PMC7232345, F7

Proposed model for OAS2 regulation of ZIKV replication and IFN pathway. Viral infection initiates host innate immunity activation through the sensing of 5′ region of ZIKV by retinoic acid-inducible gene I (RIG-I), which maybe directly induced OAS2 expression and indirectly induced by type I IFN pathway. OAS2 inhibited ZIKV replication through three effects: (i) OAS2 activated RIG-I pathway, including enhanced expression of RIG-I, IRF7, TNFα and IL-8, to induce the production of IFNβ. (ii) OAS2 potentiated the anti-ZIKV activity of IFNβ. (iii) OAS2 activated the IFN-induced Jak/STAT signaling pathway through increased level of p-STAT1, enhanced ISRE activity and up-regulated expression of several ISGs.

Text mining of the figure suggests these Homo sapiens genes: IRF7, STAT1, OAS2, STAT2, IRF3, IRF9, IFIT2
